Neuraminic acid (cpd03885) in ModelSEED biochemistry

formula C9H17NO8, charge 0, mass 267.0; SMILES [NH3+][C@H]1[C@H]([C@H](O)[C@H](O)CO)O[C@](O)(C(=O)[O-])C[C@@H]1O; InChIKey CERZMXAJYMMUDR-YOQZMRDMSA-N

Synonyms: 5-Amino-3,5-dideoxy-D-glycero-D-galacto-2-nonulosonic acid; beta-neuraminate; neuraminate; prehemataminate; prehemataminic acid

KEGG C06469; MetaCyc CPD-10760

Formed in:
- H2O [inside] + ATP [inside] + Neuraminic acid [outside] => ADP [inside] + Phosphate [inside] + H+ [inside] + Neuraminic acid [inside] (rxn18377, EC 3.6.3.17)
- Neuraminic acid [outside] <=> Neuraminic acid [inside] (rxn29398)
- H+ [outside] + Neuraminic acid [outside] <=> H+ [inside] + Neuraminic acid [inside] (rxn29571)